A scenario is the conversion of a defined substrate into a defined product. Each reaction list is pooled over the scenarios named above it and their alternative paths, so a single conversion may use only some of its reactions.

Scenario: Catechol to OxoadipylCoA
  O2 + Catechol => 2 H+ + cis,cis-Muconate (EC 1.13.11.1)
  H+ + cis,cis-Muconate <=> (S)-5-Oxo-2,5-dihydrofuran-2-acetate (EC 5.5.1.1)
  (S)-5-Oxo-2,5-dihydrofuran-2-acetate => H+ + 3-oxoadipate-enol-lactone (EC 5.3.3.4)
  H2O + 3-oxoadipate-enol-lactone <=> 3-Oxoadipate (EC 3.1.1.24)
  Succinyl-CoA + 3-Oxoadipate <=> Succinate + 3-Oxoadipyl-CoA (EC 2.8.3.6)

The SEED subsystem above is Catechol branch of beta-ketoadipate pathway.